USP11 (ubiquitin specific peptidase 11)
Signalling relations curated in SPIKE. Organism: Homo sapiens.

- Interacts with: CIAO1 (Y2H) [PMID 17145710, 17353931]; RELB (Y2H) [PMID 14743216, 17145710]; TCEAL1 (IP) [PMID 17353931]; BECN1 (IP) [PMID 20562859]; AMBRA1 (IP) [PMID 20562859]; GABARAPL2 [PMID 20562859]; MAP1LC3C [PMID 20562859]; TBL3 (IP) [PMID 16169070]; MAP1LC3A [PMID 20562859]; SETDB1 (IP) [PMID 16169070]; TCEAL9 (Y2H) [PMID 17145710, 17353931]; MAP1LC3B [PMID 20562859]